HCN1 (Homo sapiens): relations recorded in Comparative Toxicogenomics Database
Gene-to-gene relations here were derived automatically, often by joining two papers through a shared chemical. They need not mean that one gene acts on the other.

HCN1 has its state changed by CXCL8 [PMID 25435355, 28238931]; HSPA1A [PMID 25435355, 31730894].
HCN1 is affected by aflatoxin B1 [PMID 27153756]; amiodarone [PMID 19774075]; benzo[a]pyrene [PMID 22316170, 25435355, 27901495]; cadmium atom [PMID 35301059]; dioxygen [PMID 24236059]; doxorubicin [PMID 29803840]; geldanamycin [PMID 26705709]; sunitinib [PMID 31533062]; triadimefon [PMID 26705709]; trichostatin A [PMID 26705709]; triclosan [PMID 30510588]; valproic acid [PMID 28001369].